Aortic valve stenosis–related biological processes
Calcium Signaling Pathway Genes RUNX2 and CACNA1C Are Associated With Calcific Aortic Valve Disease. Sandra Guauque-Olarte, et al. Circ Cardiovasc Genet. ;8(6):812-822. PMC4934886, F4

Integration of the genome-wide association studies (GWAS) and RNA-Seq results with known aortic valve stenosis (AS)–related biological processes. Integration of genes differentially expressed between calcified and normal valves and with/near single-nucleotide polymorphisms with P<1×10−4 in biological processes known to be implicated in AS development and progression. Cyan indicates down-regulated gene; Red, upregulated genes. Some genes can belong to >1 biological process. This figure was modified from Bossé et al. Name of all genes are provided in .

Automatic matches of the figure's words to Homo sapiens gene names (unchecked): CCL5, CCR7, IL10, TNF, PPARG, APOC1, ICAM1, APOL6, HMGCR, TGFB1, TGFBR2, CCL23, MME, LPA, PLTP, LDLR, CADM1, PDGFB, VCAM1, GPC5, AGTR2, CXCL12, CADM3, GPR158, AGT, HSPD1, CCR1, HSPG2, JAK3, APOE, APOB, VEGFA, AGTR1, LRP1, CADM2, PCDH1, NOS2, IL2RB, IL2RA, ACE, LRP1B, NOS3, BDKRB2, BGN, SELE, DCN, HYAL1, CCL18, CCL19, AOX1, STAT4, CERCAM, L1CAM, H19, BDKRB1, VCAN, SAMD1, ACAN, CXCL1, CXCL14, CXCR3, FOSB, CXCL16, SMPD1, MGST1, TNFAIP6, HIF3A, FOS, SOD2, TNFRSF12A, COL3A1, SERPINA1, ADAM17, TIMP4, GSC, FGF8, CTSZ, ANGPTL1, HBEGF, ANGPTL2, CEACAM1, CST7, COL15A1, CD248, FXYD1, ELN, TIMP2, COL11A1, COL10A1, PLCE1, HLA-DPB2, HLA-DOA, MMP7, MMP9, KDR, TIMP1, ENG, CTSK, CTSB, HOXA3, PROM1, PKHD1L1, CTSG, CTSS, PECAM1, TIMP3, MMP1, PLAU, CST3, CTSD, PLOD2, PLEK2, PLEKHG1, ADAM12, MMP2, COL12A1, LOXL2, TRHDE-AS1, TRHDE, ZBP1, HEY2, FURIN, GREM1, LUM, RUNX2, BMP2, DKK2, NOTCH1, SMAD6, BMP4, MGP, IBSP, SPP1, RUNX1, RARA, RUNX3, TNFRSF11B, CTNNB1, CHI3L1, SOX9, MSX2, BGLAP, IRS2, RARG, ALPL, TNFRSF11A, KCNN4, WNT3, SFRP1, ROR2, TNFSF11, CTHRC1, ELOF1, DKK3, AHSG, NRARP, WIF1, TNC, ITGB7
